# vesicle transport through interaction with t-SNAREs 1
KEGG ortholog K08493
Symbol: VTI1

Pathways:
  SNARE interactions in vesicular transport (map04130)
  Autophagy - yeast (map04138)

Functional classification:
  KEGG Orthology (KO) > Brite Hierarchies > Protein families: genetic information processing > Membrane trafficking
  Membrane trafficking > SNARE > SNAP-25[N] (Qb) > Vti1

Genes in model organisms:
  Homo sapiens (human): VTI1B, VTI1A
  Mus musculus (house mouse): Vti1a, Vti1b
  Drosophila melanogaster (fruit fly): Vti1a, Vti1b
  Caenorhabditis elegans (nematode): vti-1
  Saccharomyces cerevisiae (budding yeast): VTI1
  Arabidopsis thaliana (thale cress): VTI1B, VTI13, SGR4, AT5G39630
  Rattus norvegicus (rat): Vti1b, Vti1a
  Danio rerio (zebrafish): vti1b, vti1a
  Schizosaccharomyces pombe (fission yeast): vti1
  Oryza sativa japonica (Japanese rice): 4324687, 4327678

References:
  Flowerdew SE and Burgoyne RD. A VAMP7/Vti1a SNARE complex distinguishes a non-conventional traffic route to the cell surface used by KChIP1 and Kv4 potassium channels. Biochem J 418:529-40 (2009) doi:10.1042/BJ20081736
  von Mollard GF et al. The yeast v-SNARE Vti1p mediates two vesicle transport pathways through interactions with the t-SNAREs Sed5p and Pep12p. J Cell Biol 137:1511-24 (1997) PMID:9199167
